Caption: The unigenes involved in the phenylpropanoid pathway. Red show up-regulated in compared group of infected and uninfected in upland cotton G.hirsutum. Blue display up-regulated in compared group of infected and uninfected in sea island cotton G. barbadense. Digital in bracket mean the one biggest fold change times of annotating unigenes. hydroxycinnamoyl transferase (HCT), phenylalanine ammonia-lyase (PAL), 4-coumarate (4CL), cinnamyl alcohol dehydrogenase (CAD), caffeoyl-CoA O-methyltransgerase (CCoAOMT), caffeoyl O-methyltransgerase (COMT).
Paper: Analysis of sea-island cotton and upland cotton in response to Verticillium dahliae infection by RNA sequencing. Quan Sun, et al. BMC Genomics. 2013;14:852-852. PMC3878982, F7
Pathway figure: The unigenes involved in the phenylpropanoid pathway
